Organism: Homo sapiens
EC: 3.6.1.66
Location: Cytoplasm
General function: Involved in hydrolase activity
Specific function: Pyrophosphatase that hydrolyzes the non-canonical purine nucleotides inosine triphosphate (ITP), deoxyinosine triphosphate (dITP) as well as 2'-deoxy-N-6-hydroxylaminopurine triposphate (dHAPTP) and xanthosine 5'-triphosphate (XTP) to their respective monophosphate derivatives. The enzyme does not distinguish between the deoxy- and ribose forms. Probably excludes non-canonical purines from RNA and DNA precursor pools, thus preventing their incorporation into RNA and DNA and avoiding chromosomal lesions.
Domains: Ham1p_like (PF01725)

## Reactions
A nucleoside triphosphate + Water = a nucleotide + Pyrophosphate (experimental data)
reaction R00426 (experimental data)
reaction R00662 (experimental data)
reaction R00720 (experimental data)
reaction R01855 (experimental data)
reaction R02100 (experimental data)
reaction R02720 (experimental data)
reaction R03531 (experimental data)
reaction R08243 (experimental data)

## Pathways
Adenine phosphoribosyltransferase deficiency (APRT) (SMP00535); Adenosine Deaminase Deficiency (SMP00144); Adenylosuccinate Lyase Deficiency (SMP00167); AICA-Ribosiduria (SMP00168); Azathioprine Action Pathway (SMP00427); Beta Ureidopropionase Deficiency (SMP00172); Dihydropyrimidinase Deficiency (SMP00178); Drug metabolism - other enzymes (map00983); Gout or Kelley-Seegmiller Syndrome (SMP00365); Lesch-Nyhan Syndrome (LNS) (SMP00364); Mercaptopurine Action Pathway (SMP00428); Mitochondrial DNA depletion syndrome (SMP00536); MNGIE (Mitochondrial Neurogastrointestinal Encephalopathy) (SMP00202); Molybdenum Cofactor Deficiency (SMP00203); Myoadenylate deaminase deficiency (SMP00537); Purine metabolism (map00230); Purine metabolism (map00230); Purine Nucleoside Phosphorylase Deficiency (SMP00210); Pyrimidine metabolism (map00240); Pyrimidine metabolism (map00240); Thioguanine Action Pathway (SMP00430); UMP Synthase Deficiency (Orotic Aciduria) (SMP00219); Xanthine Dehydrogenase Deficiency (Xanthinuria) (SMP00220); Xanthinuria type I (SMP00512); Xanthinuria type II (SMP00513)

## Associated metabolites
Phosphoribosyl formamidocarboxamide; Inosine triphosphate; Xanthylic acid; Guanosine monophosphate; Guanosine triphosphate; Xanthosine; dGTP; 2'-Deoxyguanosine 5'-monophosphate; Uridine triphosphate; Uridine 5'-monophosphate; Deoxyuridine triphosphate; Magnesium; 2'-Deoxyinosine triphosphate; Inosinic acid; Pyrophosphate; Xanthosine 5-triphosphate; dUMP; Water; Phosphate; dIMP; Triphosphate; Adenosine triphosphate; Thymidine 5'-triphosphate; Cytidine triphosphate; Citric acid (PMID 10592235); 6-Mercaptopurine ribonucleoside triphosphate; 6-Thioinosine-5'-monophosphate

## Gene Ontology
Biological process: chromosome organization; ITP catabolic process
Cellular component: cytoplasm
Function: hydrolase activity; catalytic activity
Molecular function: dITP diphosphatase activity; metal ion binding; nucleotide binding

## References
PMID 15489334, PMID 11780052, PMID 11278832, PMID 17138556, PMID 12384777, PMID 12436200

Protein: Inosine triphosphate pyrophosphatase (gene ITPA, UniProt Q9BY32, HMDBP00431, locus 20p); also called ITPase, Inosine triphosphatase, Putative oncogene protein hlc14-06-p, Non-canonical purine NTP pyrophosphatase, Non-standard purine NTP pyrophosphatase, Nucleoside-triphosphate diphosphatase, Nucleoside-triphosphate pyrophosphatase, NTPase